Organism: Drosophila melanogaster
Source: miRTarBase
Content: experimentally tested microRNA to target interactions; genes are those of the organism named

Repressed targets with strong evidence (1):
- hid (head involution defective): GFP reporter assay, Immunocytochemistry, Luciferase reporter assay; PMID 20563308

microRNA: dme-miR-263b-5p
